MNXR142712: Cardiolipin Synthase (Saureus)

Reaction: 50 glycerol + Cardiolipin (Saureus) = 2 Phosphatidylglycerol (Saureus)
Not balanced or not checked.

The same reaction in each source database:
- BiGG CLPNS_SA (Cardiolipin Synthase (Saureus)): Glycerol + 0.02 Cardiolipin (Saureus) = 0.04 Phosphatidylglycerol (Saureus)
- ModelSEED rxn10856 (Cardiolipin Synthase (Saureus); CLPNS_SA): 0.04 Phosphatidylglycerol (Saureus) = Glycerol + 0.02 Cardiolipin (Saureus)
